Pathway figure: Wnt/B‐catenin signalling pathway
Paper: Crosstalk between long non‐coding RNAs and Wnt/β‐catenin signalling in cancer. Gang Yang, et al. J Cell Mol Med. 2018 Apr;22(4):2062-2070. PMC5867104, F1
Candidate Homo sapiens genes, from OCR of the figure and alias matching: LRP6, LRP5, APC, CTNNB1, GSK3B

Caption: The Wnt/β‐catenin signalling pathway. (A) WNT OFF: Wnt ligands do not bind to Frizzled/Lrp5/6 receptors complex on the surface of cells. β‐catenin is recruited by the degradation complex, including APC, Axin, GSK3β and CK1α, which phosphorylates ß‐catenin and targets it for proteasome‐mediated degradation. (B) WNT ON: In the presence of Wnt ligands, the receptor complex sends signal to Dsh (Dishevelled) and Axin, resulting in the destruction of degradation complex and accumulation of ß‐catenin in the cytoplasm. Then ß‐catenin translocates into nucleus, where it can interact with TCF/LEF and other co‐activators such as CBP and p300 to control the transcription of target genes
